MNXR106102: Resistance-Nodulation-Cell Division (RND)

Reaction: hydrogencarbonate [side 1] + (4Z,15Z)-bilirubin IXalpha [side 2] + S-glutathionyl-ethacrynic-acid [side 1] = hydrogencarbonate [side 2] + (4Z,15Z)-bilirubin IXalpha [side 1] + S-glutathionyl-ethacrynic-acid [side 2]
Mass and charge balanced. Transport between compartments.
Compounds:
- hydrogencarbonate (MNXM1094693; chebi:17544), CHO3, charge -1, SMILES [H]OC(=O)[O-]
- (4Z,15Z)-bilirubin IXalpha (MNXM1371811; chebi:57977), C33H34N4O6, charge -2, SMILES C=CC1=C(C)/C(=C/C2=C(C)C(CCC(=O)[O-])=C(CC3=C(CCC(=O)[O-])C(C)=C(/C=C4\NC(=O)C(C)=C4C=C)N3)N2)NC1=O
- S-glutathionyl-ethacrynic-acid (MNXM162248; biggM:HC02201), C23H27Cl2N3O9S, charge 0, SMILES C=C(CC)C(=O)C1=C(Cl)C(Cl)=C(OCC(=O)SC[C@H](NC(=O)CC[C@H](N)C(=O)O)C(=O)NCC(=O)O)C=C1
EC numbers: 2.A.60.1.14

The same reaction in each source database:
- BiGG r2205 (Resistance-Nodulation-Cell Division (RND)): Bicarbonate [extracellular] + Bilirubin cytosol [cytosol] + S-glutathionyl-ethacrynic-acid [extracellular] = Bicarbonate [cytosol] + Bilirubin cytosol [extracellular] + S-glutathionyl-ethacrynic-acid [cytosol]
